HSV UL41 to IFN signaling pathway
KEGG network element N00578, Homo sapiens
Type: Pathogen

Definition:
UL41 -| (STAT1+STAT2+IRF9)

Steps:
1) UL41 inhibits (STAT1+STAT2+IRF9).

Perturbants:
  K19447 (UL41)  UL41; Simplexvirus virion host shutoff protein

Genes:
  STAT1; signal transducer and activator of transcription 1 (GeneID 6772)
  STAT2; signal transducer and activator of transcription 2 (GeneID 6773)
  IRF9; interferon regulatory factor 9 (GeneID 10379)

Network maps:
  Herpes simplex virus 1 (HSV-1) (nt06168)

Pathways:
  Herpes simplex virus 1 infection (hsa05168)

Diseases:
  Herpes simplex virus infection (H00365)

References:
  Chee AV and Roizman B. Herpes simplex virus 1 gene products occlude the interferon signaling pathway at multiple sites. J Virol 78:4185-96 (2004) doi:10.1128/JVI.78.8.4185-4196.2004
  Fleming SB. Viral Inhibition of the IFN-Induced JAK/STAT Signalling Pathway: Development of Live Attenuated Vaccines by Mutation of Viral-Encoded IFN-Antagonists. Vaccines (Basel) 4:23 (2016) doi:10.3390/vaccines4030023
